Reaction: Pectin + H2O = aldehydo-D-galacturonate
Not balanced or not checked.
Compounds:
- Pectin (MNXM148417; biggM:pectin)
- H2O (WATER; mnx:WATER), H2O, charge 0, SMILES [H]O[H]
- aldehydo-D-galacturonate (MNXM736226; chebi:12952), C6H9O7, charge -1, SMILES O=C[C@H](O)[C@@H](O)[C@@H](O)[C@H](O)C(=O)[O-]

The same reaction in each source database:
- BiGG: D-Galacturonate = H2O H2O + Pectin C6H7O6

Names: Endopolygalacturonase extracellular

Source identifiers: BiGG EPGALURSe
MetaNetX MNXR142830
